Text mining of the figure suggests these Homo sapiens genes: IGF1, TSC1, TSC2, MTOR

Caption: Proposed mechanism of FAK-mediated growth of C2C12 cells in response to IGF-I. A: IGF-I induces phosphorylation/activation of FAK. FAK facilitates in activation of the phosphatidylinositol 3-kinase (PI3K)/Akt signaling pathway by inhibiting TSC2, ultimately resulting in activation of mammalian target of rapamycin (mTOR), and subsequent activation of S6K1 and 4E-BP1, 2 key regulators of muscle protein synthesis. In FAK-KD cells (B), cell growth is inhibited through reduced activation of mTOR, 4E-BP1, and S6K1, secondary to reduced inhibition of TSC2. FAC, focal adhesion complex; P, phosphorylation.
Paper: Focal adhesion kinase is required for IGF-I-mediated growth of skeletal muscle cells via a TSC2/mTOR/S6K1-associated pathway. Hannah Crossland, et al. Am J Physiol Endocrinol Metab. 2013 Jul 15;305(2):E183-E193. PMC3725543, F6
Pathway figure: FAK-mediated growth of C2C12 cells in response to IGF-I
